Organism: Bacteroides thetaiotaomicron (strain ATCC 29148 / DSM 2079 / JCM 5827 / CCUG 10774 / NCTC 10582 / VPI-5482 / E50)

Member: Fructose-1,6-bisphosphatase class 3, gene fbp (BT_1228), UniProt Q8A8D9, EC 3.1.3.11
  beta-D-fructose 1,6-bisphosphate + H2O = beta-D-fructose 6-phosphate + phosphate [RHEA:11064]
  Cofactors: Mn(2+)
  Evidence for the pathway: by sequence model
Member: Phosphoenolpyruvate carboxykinase (ATP), gene pckA (BT_2790), UniProt Q8A414, EC 4.1.1.49
  oxaloacetate + ATP = phosphoenolpyruvate + ADP + CO2 [RHEA:18617]
  Cofactors: Mn(2+)
  Location: Cytoplasm
  Function: Involved in the gluconeogenesis. Catalyzes the conversion of oxaloacetate (OAA) to phosphoenolpyruvate (PEP) through direct phosphoryl transfer between the nucleoside triphosphate and OAA.
  Evidence for the pathway: by sequence model
Member: Glucose-6-phosphate isomerase, gene pgi (BT_2124), UniProt Q8A5W2, EC 5.3.1.9
  alpha-D-glucose 6-phosphate = beta-D-fructose 6-phosphate [RHEA:11816]
  Location: Cytoplasm
  Evidence for the pathway: by sequence model
Member: Triosephosphate isomerase, gene tpiA (BT_3929), UniProt Q8A0U2, EC 5.3.1.1
  D-glyceraldehyde 3-phosphate = dihydroxyacetone phosphate [RHEA:18585]
  Location: Cytoplasm
  Evidence for the pathway: by sequence model

Pathway: gluconeogenesis (carbohydrate biosynthesis) in Bacteroides thetaiotaomicron (strain ATCC 29148 / DSM 2079 / JCM 5827 / CCUG 10774 / NCTC 10582 / VPI-5482 / E50).
